A mathematical model

Component GSH
  values: GSH = 1 millimolar, V = 0.00344 flux, Kms = 0.49 millimolar, Kmp = 0.49 millimolar, Kmq = 0.49 millimolar, Keq = 0.49 millimolar
  d(GSH)/dtime = V / Kms * (SDLGSH - GSH * D_lactate / Keq) / (1 + SDLGSH / Kms + GSH / Kmp + D_lactate / Kmq)
Component HTA
  values: HTA = 1 millimolar
Component SDLGSH
  values: SDLGSH = 1 millimolar, V = 0.0812 flux, Kms = 0.61 millimolar, Kmp = 0.61 millimolar, Keq = 0.61
  d(SDLGSH)/dtime = V / Kms * (HTA - SDLGSH / Keq) / (1 + HTA / Kms + SDLGSH / Kmp)
Component D_lactate
  values: D_lactate = 0 millimolar

This is In situ kinetic analysis of glyoxalase I and glyoxalase II in Saccharomyces cerevisiae (CellML model, repository ModelEngineering/ExplorerSB).

Publication: PMID 11453985

This model runs in both OpenCell and COR but does not replicate the published results - probably because the publication does not define the substate HTA. The units have been checked and they are consistent.
ABSTRACT: The kinetics of glyoxalase I [(R)-S-lactoylglutathione methylglyoxal-lyase; EC 4.4.1.5] and glyoxalase II (S-2-hydroxyacylglutathione hydrolase; EC 3.1.2.6) from Saccharomyces cerevisiae was studied in situ, in digitonin permeabilized cells, using two different approaches: initial rate analysis and progress curves analysis. Initial rate analysis was performed by hyperbolic regression of initial rates using the program HYPERFIT. Glyoxalase I exhibited saturation kinetics on 0.05-2.5 mM hemithioacetal concentration range, with kinetic parameters Km 0.53 +/- 0.07 mM and V (3.18 +/- 0.16) x 10(-2) mM.min(-1). Glyoxalase II also showed saturation kinetics in the SD-lactoylglutathione concentration range of 0.15-3 mM and Km 0.32 +/- 0.13 mM and V (1.03 +/- 0.10) x 10(-3) mM.min(-1) were obtained. The kinetic parameters of both enzymes were also estimated by nonlinear regression of progress curves using the raw absorbance data and integrated differential rate equations with the program GEPASI. Several optimization methods were used to minimize the sum of squares of residuals. The best parameter fit for the glyoxalase I reaction was obtained with a single curve analysis, using the irreversible Michaelis-Menten model. The kinetic parameters obtained, Km 0.62 +/- 0.18 mM and V (2.86 +/- 0.01) x 10(-2) mM.min(-1), were in agreement with those obtained by initial rate analysis. The results obtained for glyoxalase II, using either the irreversible Michaelis-Menten model or a phenomenological reversible hyperbolic model, showed a high correlation of residuals with time and/or high values of standard deviation associated with Km. The possible causes for the discrepancy between data obtained from initial rate analysis and progress curve analysis, for glyoxalase II, are discussed.
The original paper reference is cited below:
In situ kinetic analysis of glyoxalase I and glyoxalase II in Saccharomyces cerevisiae, Margarida Martins, A. et al, 2001, European Journal of Biochemistry, 268, 3930-3936. PubMed ID: 11453985